L-Selenocysteine <=> Se-Propenylselenocysteine Se-oxide
KEGG reaction R04934

## Equation
L-Selenocysteine <=> Se-Propenylselenocysteine Se-oxide

## Compounds
- L-Selenocysteine (C05688, C3H7NO2Se)
- Se-Propenylselenocysteine Se-oxide (C05706, C6H11NO3Se)

## Substrate-product pairs
- L-Selenocysteine / Se-Propenylselenocysteine Se-oxide (RC01977)

## Comment
- incomplete reaction
